Serinc3 (MGI:MGI:1349457)
GO-CAM causal activity model. Organism: Mus musculus.

Annotated activities:
- Serinc3 acts causally upstream of or within positive regulation of endoplasmic reticulum stress-induced intrinsic apoptotic signaling pathway [direct assay: PMID 12486168]
Other statements:
- Serinc3 (located in Golgi apparatus) [direct assay: PMID 12486168]
- Serinc3 (located in plasma membrane) [direct assay: PMID 10637174]